Relations of Homo sapiens GNB2 in PANTHER, through Pathway Commons
The pairs below are inferred automatically from reactions and complexes. Any citations are for those, not for the pair itself.

GNB2 catalyses a step that precedes the step catalysed by INPP5A [PMID 1374290, 1376928, 1599430, 1705565, 1718960, 2011584 and 10 more]; INPPL1 [PMID 1374684, 1381348, 2466336, 2833705, 7543144, 7624799 and 125 more].